TMPRSS11BNL (Homo sapiens): relations recorded in Comparative Toxicogenomics Database

TMPRSS11BNL is affected by aflatoxin B1 [PMID 27153756]; benzo[a]pyrene [PMID 27901495].